Liatrin
KEGG compound C09493

Properties:
- Formula: C22H26O8
- Exact mass: 418.1628
- Mol weight: 418.44

Classification:
- Phytochemical compounds > Terpenoids > Sesquiterpenoids (C15) > Germacrenes

Cross-references:
- CAS: 34175-79-6
- PubChem: 11684
- ChEBI: 6449
- KNApSAcK: C00003315
- NIKKAJI: J19.015B
